Pathway figure: Nrf2 affects mitochondrial function at multiple levels
Paper: The multifaceted role of Nrf2 in mitochondrial function. Kira M. Holmström, et al. Curr Opin Toxicol. 2016 Dec;1:80-91. PMC5193490, F2
Candidate Homo sapiens genes, from OCR of the figure and alias matching: ME1, G6PD, IDH1, FAS

Caption: Nrf2 affects mitochondrial function at multiple levels. Nrf2 activation increases the mitochondrial membrane potential (ΔΨ), the availability of substrates for respiration, and ATP production. Nrf2 positively regulates the levels of NADPH by enhancing the expression of genes encoding glucose-6-phosphate dehydrogenase (G6PD), the enzymes of the pentose phosphate pathway (PPP), malic enzyme 1 (ME1) and isocitrate dehydrogenase 1 (IDH1). In addition to NADPH, ME1 regenerates pyruvate, which can cycle back to the mitochondria. Nrf2 also regulates the levels of GSH by enhancing the expression of genes encoding enzymes involved in its biosynthesis and regeneration from its oxidized form, GSSG, including glutathione reductase (GR). Nrf2 negatively regulates ATP-citrate lyase (ACL), acetyl-CoA carboxylase, fatty acid synthase, and stearoyl CoA desaturase, four critical enzymes involved in fatty acid synthesis (FAS). A decrease in the levels of malonyl-CoA may increase mitochondrial fatty acid oxidation (FAO) by relieving its inhibitory function on carnitine palmitoyltransferase 1 (CPT1), which mediates the transport of long-chain fatty acids into the mitochondria. The red and the blue colors indicate positive and negative regulation by Nrf2, respectively. The presentation of the structure of each respiratory complex is adapted from reference . IMS, mitochondrial intermembrane space.
